Myeloid differentiation primary response protein MyD88 (MYD88, UniProt Q99836)

Organism: Homo sapiens

Regulation:
[Toll-like receptor 1:Toll-like receptor 2:Toll/interleukin-1 receptor domain-containing adapter protein:Myeloid differentiation primary response protein MyD88] activates (+) Interleukin-1 receptor-associated kinase 4
[Toll-like receptor 2:Toll-like receptor 6:Toll/interleukin-1 receptor domain-containing adapter protein:Myeloid differentiation primary response protein MyD88] activates (+) Interleukin-1 receptor-associated kinase 4
[Myeloid differentiation primary response protein MyD88:Toll/interleukin-1 receptor domain-containing adapter protein:TNF receptor-associated factor 6] activates (+) LPS Receptor Complex

Function:
Adapter protein involved in the Toll-like receptor and IL-1 receptor signaling pathway in the innate immune response (PubMed:15361868, PubMed:18292575). Acts via IRAK1, IRAK2, IRF7 and TRAF6, leading to NF-kappa-B activation, cytokine secretion and the inflammatory response (PubMed:15361868, PubMed:24316379, PubMed:19506249). Increases IL-8 transcription (PubMed:9013863). Involved in IL-18-mediated signaling pathway. Activates IRF1 resulting in its rapid migration into the nucleus to mediate an efficient induction of IFN-beta, NOS2/INOS, and IL12A genes. MyD88-mediated signaling in intestinal epithelial cells is crucial for maintenance of gut homeostasis and controls the expression of the antimicrobial lectin REG3G in the small intestine (By similarity).